Relations of Homo sapiens 1,2-Dehydrosalsolinol in Recon X, through Pathway Commons
Pathway Commons derived these pairs by rule from the database's reactions. Any PMIDs belong to those reactions, and may not test the pair.

1,2-Dehydrosalsolinol is produced from Salsolinol 1-carboxylate [PMID 8891913, 10556560].
1,2-Dehydrosalsolinol is used to produce Salsolinol 1-carboxylate [PMID 8891913, 10556560].
1,2-Dehydrosalsolinol reacts with carbon dioxide [PMID 8891913, 10556560].